A lipid-related gene of Rattus norvegicus (LIPID MAPS Proteome Database).

EC Number: 3.2.2.6
Summary: expressed in pancreatic islet cells [RGD, Feb 2006]
KEGG pathways: Metabolic pathways; Nicotinate and nicotinamide metabolism; Pancreatic secretion; Salivary secretion
GO function: NAD(P)+ nucleosidase activity (IEA); NAD+ nucleosidase activity (IEA); transferase activity (IEA)
GO component: anchored component of membrane (IEA); plasma membrane (IEA)
Domains: ADP-ribosyl_cyclase; NAD(P)-binding domain

Name of this entry: Bst1, bone marrow stromal cell antigen 1 (Rattus norvegicus).